Maintenance of blood-brain barrier enabled by col4a1 Drer
GO-CAM causal activity model. Organism: Danio rerio.

Activities:
1. activity of col4a1 [PMID 40846110]
   is causally upstream of or within maintenance of blood-brain barrier [PMID 40846110]

Gene products: col4a1